SP5
Organism: Homo sapiens
Identifier: Q6BEB4
Protein name: Transcription factor Sp5

Regulation collected from pathway and interaction resources:
1. Signalling regulators without a cited paper, each activates SP5: CTNNB1, LEF1 [Wang]
2. CTNNB1 (Catenin beta-1) induces transcription of SP5 [TFactS; PMID 16273202, 17090534]
3. TCF7L2 (Transcription factor 7-like 2) induces transcription of SP5 [HOCOMOCO, JASPAR, TFactS, DoRothEA confidence A; PMID 16273202, 17090534]
4. POU5F1 (POU domain, class 5, transcription factor 1) induces transcription of SP5 [NTNU.Curated; PMID 21083502]

Intercellular roles and location: intracellular